Data on one enzyme class from the literature (BRENDA) (part 6 of 13)
Reaction: release of N-terminal amino acids, preferentially methionine, from peptides and arylamides
Inhibitors (-) in Escherichia coli: 3-benzoylaminopyridine-2-carboxylic acid thiazol-2-ylamide (IC50: 0.00089 mM) [Luo 2003]; 3-benzoyloxypyridine-2-carboxylic acid thiazol-2-ylamide (IC50: 0.00122 mM) [Luo 2003]; 3-formylaminopyridine-2-carboxylic acid thiazol-2-ylamide (IC50: 0.00033 mM) [Luo 2003]; 3-hexanoylaminopyridine-2-carboxylic acid thiazol-2-ylamide (IC50: 0.000038 mM) [Luo 2003]; 3-hexanoyloxypyridine-2-carboxylic acid thiazol-2-ylamide (IC50: 0.00102 mM) [Luo 2003]; 3-hydroxypyridine-2-carboxylic acid thiazol-2-ylamide (IC50: 0.00187 mM) [Luo 2003]; 3-iso-butoxycarbonylaminopyridine-2-carboxylic acid thiazol-2-ylamide (IC50: 0.00192 mM) [Luo 2003]; 3-phenylacetylaminopyridine-2-carboxylic acid thiazol-2-ylamide (IC50: 0.00004 mM) [Luo 2003]; 3-phenylacetyloxypyridine-2-carboxylic acid thiazol-2-ylamide (IC50: 0.000054 mM) [Luo 2003]; 3-propionylaminopyridine-2-carboxylic acid thiazol-2-ylamide (IC50: 0.00026 mM) [Luo 2003]; 3-propionyloxypyridine-2-carboxylic acid thiazol-2-ylamide (IC50: 0.0054 mM) [Luo 2003]; 3-tert-butoxycarbonylaminopyridine-2-carboxylic acid thiazol-2-ylamide (IC50: 0.00018 mM) [Luo 2003]; 3-[3-(2-methoxyphenyl)acryloyloxy]pyridine-2-carboxylic acid thiazol-2-ylamide (IC50: 0.0021 mM) [Luo 2003]; fumagillin (IC50 above 0.1 mM) [Luo 2003]; Pyridine-2-carboxylic acid thiazol-2-ylamide (IC50: 0.005 mM) [Luo 2003]; N-(5-chloroquinolin-8-yl)benzenesulfonamide (Co(II)-form of enzyme, 50% inhibition at 0.00169 mM, Mn(II)-form, 50% inhibition at 0.0185 mM, Fe(II)-form, at 0.0138 mM, Ni(II)-form, at 0.00742 mM, Zn(II)-form, at 0.0113 mM) [Huang 2006]; N-(5-chloroquinolin-8-yl)methanesulfonamide (Co(II)-form of enzyme, 50% inhibition at 0.000154 mM, Mn(II)-form, 50% inhibition at 0.00164 mM, Fe(II)-form, at 0.00393 mM, Ni(II)-form, at 0.000171 mM, Zn(II)-form, at 0.000806 mM; inhibits the Co(II)- and Ni(II)-forms of MetAP potently) [Huang 2006]; N-(quinolin-8-yl)methanesulfonamide (inhibits the Co(II)- and Ni(II)-forms of MetAP potently) [Huang 2006]; N-quinolin-8-ylmethanesulfonamide (Co(II)-form of enzyme, 50% inhibition at 0.000137 mM, Mn(II)-form, 50% inhibition at 0.00214 mM, Fe(II)-form, at 0.00374 mM, Ni(II)-form, at 0.000184 mM, Zn(II)-form, at 0.00111 mM) [Huang 2006]; 5-(2-(trifluoromethyl)phenyl)-2-furoic acid (Co(II)-form of enzyme, 50% inhibition at 0.073 mM, Mn(II)-form, 50% inhibition at 0.000063 mM, Ni-(II)form, 50% inhibition above 200 mM, Fe-(II)form, 50% inhibition at 0.195 mM) [Ye 2004]; 5-(2-chloro-3-methylphenyl)-2-furoic acid (Co(II)-form of enzyme, 50% inhibition at 0.069 mM, Mn(II)-form, 50% inhibition at 0.00096 mM, Ni-(II)form, 50% inhibition above 200 mM, Fe-(II)form, 50% inhibition above 200 mM) [Ye 2004]
Inhibitors (-) in Escherichia coli: 5-(2-chlorophenyl)-2-furoic acid (Co(II)-form of enzyme, 50% inhibition at 0.154 mM, Mn(II)-form, 50% inhibition at 0.0024 mM, Ni-(II)form, 50% inhibition above 200 mM, Fe-(II)form, 50% inhibition at 0.186 mM) [Ye 2004]; 5-(2-fluorophenyl)-2-furoic acid (Co(II)-form of enzyme, 50% inhibition at 0.198 mM, Mn(II)-form, 50% inhibition at 0.014 mM, Ni-(II)form, 50% inhibition above 200 mM, Fe-(II)form, 50% inhibition above 200 mM) [Ye 2004]; 5-(3-chlorophenyl)-2-furoic acid (Co(II)-form of enzyme, 50% inhibition at 0.193 mM, Mn(II)-form, 50% inhibition at 0.019 mM, Ni-(II)form, 50% inhibition above 200 mM, Fe-(II)form, 50% inhibition above 200 mM) [Ye 2004]; N-(pyridin-2-ylmethyl)-N'-1,3-thiazol-2-ylethanediamide (Co(II)-form of enzyme, 50% inhibition at 0.000073 mM, Mn(II)-form, 50% inhibition at 0.043 mM, Ni-(II)form, 50% inhibition at 0.002 mM, Fe-(II)form, 50% inhibition at 0.065 mM) [Ye 2004]; N-cyclopentyl-N'-1,3-thiazol-2-ylethanediamide (Co(II)-form of enzyme, 50% inhibition at 0.000067 mM, Mn(II)-form, 50% inhibition at 0.053 mM, Ni-(II)form, 50% inhibition at 0.001 mM, Fe-(II)form, 50% inhibition at 0.046 mM) [Ye 2004]; N-isobutyl-N'-1,3-thiazol-2-ylethanediamide (Co(II)-form of enzyme, 50% inhibition at 0.00028 mM, Mn(II)-form, 50% inhibition at 0.108 mM, Ni-(II)form, 50% inhibition at 0.0034 mM, Fe-(II)form, 50% inhibition at 0.118 mM) [Ye 2004]; 1-(1H-benzimidazol-2-yl)thiourea Co(II)-form of enzyme, 50% inhibition at 0.0089 mM [Schiffmann 2006]; 1-benzyl-2-(1,3-thiazol-4-yl)-1H-benzimidazole Co(II)-form of enzyme, 50% inhibition at 0.00046 mM [Schiffmann 2006]; 1-benzyl-2-pyridin-2-yl-1H-benzimidazole Co(II)-form of enzyme, 50% inhibition at 0.00099 mM [Schiffmann 2006]; 1-methyl-2-(1,3-thiazol-4-yl)-1H-benzimidazole Co(II)-form of enzyme, 50% inhibition at 0.00050 mM [Schiffmann 2006]; 2-(1,3-thiazol-4-yl)-1H-benzimidazol-5-amine Co(II)-form of enzyme, 50% inhibition at 0.00339 mM [Schiffmann 2006]; 2-(1,3-thiazol-4-yl)-1H-imidazo(4,5-c)pyridine Co(II)-form of enzyme, 50% inhibition at 0.00172 mM [Schiffmann 2006]; 2-(1H-benzimidazol-2-ylamino)pyridin-3-ol Co(II)-form of enzyme, 50% inhibition at 0.00078 mM [Schiffmann 2006]; 2-(3H-pyrrol-5-yl)-1H-imidazo(4,5-b)pyridine Co(II)-form of enzyme, 50% inhibition at 0.000078 mM [Schiffmann 2006]; 2-pyridin-2-yl-1H-benzimidazol-5-amine Co(II)-form of enzyme, 50% inhibition at 0.0097 mM [Schiffmann 2006]; 2-pyridin-2-yl-1H-benzimidazole-5-carbonitrile Co(II)-form of enzyme, 50% inhibition at 0.00043 mM [Schiffmann 2006]
Inhibitors (-) in Escherichia coli: 2-pyridin-2-yl-1H-imidazo(4,5-b)pyrazine Co(II)-form of enzyme, 50% inhibition at 0.00024 mM [Schiffmann 2006]; 2-pyridin-2-yl-1H-imidazo(4,5-b)pyridine Co(II)-form of enzyme, 50% inhibition at 0.00011 mM [Schiffmann 2006]; 2-pyridin-2-yl-1H-imidazo(4,5-c)pyridine Co(II)-form of enzyme, 50% inhibition at 0.00055 mM [Schiffmann 2006]; 5,6-dimethyl-2-pyridin-2-yl-1H-benzimidazole Co(II)-form of enzyme, 50% inhibition at 0.00243 mM [Schiffmann 2006]; 5-chloro-2-(1,3-thiazol-4-yl)-1H-benzimidazole Co(II)-form of enzyme, 50% inhibition at 0.00515 mM [Schiffmann 2006]; 5-chloro-2-pyridin-2-yl-1H-benzimidazole Co(II)-form of enzyme, 50% inhibition at 0.00169 mM [Schiffmann 2006]; 5-fluoro-2-(1,3-thiazol-4-yl)-1H-benzimidazole Co(II)-form of enzyme, 50% inhibition at 0.00431 mM [Schiffmann 2006]; 5-fluoro-2-pyridin-2-yl-1H-benzimidazole Co(II)-form of enzyme, 50% inhibition at 0.00151 mM [Schiffmann 2006]; 5-methyl-2-(1,3-thiazol-4-yl)-1H-benzimidazole Co(II)-form of enzyme, 50% inhibition at 0.00716 mM [Schiffmann 2006]; 5-methyl-2-pyridin-2-yl-1H-benzimidazole Co(II)-form of enzyme, 50% inhibition at 0.00209 mM [Schiffmann 2006]; 5-nitro-2-(1,3-thiazol-4-yl)-1H-benzimidazole Co(II)-form of enzyme, 50% inhibition at 0.00122 mM [Schiffmann 2006]; 5-nitro-2-pyridin-2-yl-1H-benzimidazole Co(II)-form of enzyme, 50% inhibition at 0.00016 mM [Schiffmann 2006]; 5-tert-butyl-2-(1,3-thiazol-4-yl)-1H-benzimidazole Co(II)-form of enzyme, 50% inhibition at 0.00391 mM [Schiffmann 2006]; 5-tert-butyl-2-pyridin-2-yl-1H-benzimidazole Co(II)-form of enzyme, 50% inhibition at 0.00260 mM [Schiffmann 2006]; 6-(1H-benzimidazol-2-ylamino)pyridin-2-ol Co(II)-form of enzyme, 50% inhibition at 0.00134 mM [Schiffmann 2006]; 8-pyridin-2-yl-7H-purine Co(II)-form of enzyme, 50% inhibition at 0.00038 mM [Schiffmann 2006]; fumagillin Co(II)-form of enzyme, 50% inhibition at 0.000915 mM [Schiffmann 2006]; thiabendazole and its derivatives are potent inhibitors in vitro, but fail to inhibit in vivo because they bind as Co2+-complexes to H79, thus blocking the active site of enzyme. In the in vitro assay the metal ion concentration is considerably higher than under in vivo conditions [Schiffmann 2006]; N-1,3-thiazol-2-yl-1H-benzimidazol-2-amine Co(II)-form of enzyme, 50% inhibition at 0.00054 mM [Schiffmann 2006]; N-1,3-thiazol-2-ylpyridine-2-carboxamide Co(II)-form of enzyme, 50% inhibition at 0.000063 mM, binds to an additional Co2+ ion at the entrance of the active site [Schiffmann 2006]
Inhibitors (-) in Escherichia coli: N-pyrazin-2-yl-1H-benzimidazol-2-amine Co(II)-form of enzyme, 50% inhibition at 0.0046 mM [Schiffmann 2006]; N-pyridin-2-yl-1H-benzimidazol-2-amine Co(II)-form of enzyme, 50% inhibition at 0.00057 mM [Schiffmann 2006]; phenyl(2-(1,3-thiazol-4-yl)-1H-benzimidazol-5-yl)methanone Co(II)-form of enzyme, 50% inhibition at 0.00240 mM [Schiffmann 2006]; phenyl(2-pyridin-2-yl-1H-benzimidazol-5-yl)methanone Co(II)-form of enzyme, 50% inhibition at 0.00040 mM [Schiffmann 2006]; thiabendazole Co(II)-form of enzyme, 50% inhibition at 0.00047 mM, binds to an additional Co2+ ion at the entrance of the active site [Schiffmann 2006]; 5-(2,5-dichlorophenyl)furan-2-carboxylic acid (potent and selective inhibitor) [Xie 2006]; 5-[2-(trifluoromethyl)phenyl]furan-2-carboxylic acid (potent and selective inhibitor) [Xie 2006]; N-cyclopentyl-N-(thiazol-2-yl)oxalamide (potent and selective inhibitor) [Xie 2006]; L-MetStaCys [Mitra 2006]; L-MetStaVal [Mitra 2006]; fumagillin (selectively inhibits MetAP2) [Upadhya 2006]; 5-(2,5-dichlorophenyl)furan-2-carboxylic acid [Ma 2007, Vedantham 2008a, Chai 2008, Chai 2010]; 5-(2-chloro-4-nitrophenyl)furan-2-carboxylic acid [Ma 2007]; 5-(2-chlorobenzyl)furan-2-carboxylic acid [Ma 2007]; 5-(2-chlorophenyl)furan-2-carboxylic acid [Ma 2007, Huang 2007, Chai 2008, Chai 2010]; 5-(2-methoxyphenyl)furan-2-carboxylic acid [Ma 2007, Vedantham 2008a]; 5-(2-nitrophenyl)furan-2-carboxylic acid [Ma 2007]; 5-[2-(trifluoromethoxy)phenyl]furan-2-carboxylic acid [Ma 2007]; 5-[2-(trifluoromethyl)phenyl]furan-2-carboxylic acid [Ma 2007]; L134 [Qiu 2007]; L288 [Qiu 2007]; N-(1,3-thiazol-2-yl)-3-[(N-[2-[2-(2-[2-[(1H-triaziren-1-ylacetyl)amino]ethoxy]ethoxy)ethoxy]-4-[3-(trifluoromethyl)-3H-diaziren-3-yl]benzoyl]glycyl)amino]pyridine-2-carboxamide [Qiu 2007]; N-1,3-thiazol-2-yl-3-(N-[(2-2-[(1H-triaziren-1-ylacetyl)amino]ethoxy]-4-[[3-(trifluoromethyl)-[3H-diaziren-3-yl]phenyl)carbonyl]glycyl]amino)pyridine-2-carboxamide [Qiu 2007]; 5-(2,3-dichlorophenyl)furan-2-carboxylic acid [Vedantham 2008a]; 5-(2,3-dimethoxyphenyl)furan-2-carboxylic acid [Vedantham 2008a]; 5-(2,3-dimethoxyphenyl)thiophene-2-carboxylic acid [Vedantham 2008a]; 5-(2,3-dimethylphenyl)furan-2-carboxylic acid [Vedantham 2008a]; 5-(2,3-dimethylphenyl)thiophene-2-carboxylic acid [Vedantham 2008a]; 5-(2,4-dichlorophenyl)furan-2-carboxylic acid [Vedantham 2008a]; 5-(2,4-dimethoxyphenyl)furan-2-carboxylic acid [Vedantham 2008a]; 5-(2,4-dimethoxyphenyl)thiophene-2-carboxylic acid [Vedantham 2008a]
Inhibitors (-) in Escherichia coli: 5-(2,5-dimethoxyphenyl)furan-2-carboxylic acid [Vedantham 2008a]; 5-(2,5-dimethoxyphenyl)thiophene-2-carboxylic acid [Vedantham 2008a]; 5-(2,5-dimethylphenyl)thiophene-2-carboxylic acid [Vedantham 2008a]; 5-(2-(trifluoromethyl)phenyl)thiophene-2-carboxylic acid [Vedantham 2008a]; 5-(2-ethoxyphenyl)furan-2-carboxylic acid [Vedantham 2008a]; 5-(2-ethoxyphenyl)thiophene-2-carboxylic acid [Vedantham 2008a]; 5-(2-methoxyphenyl)thiophene-2-carboxylic acid [Vedantham 2008a]; 5-(2-methylphenyl)furan-2-carboxylic acid [Vedantham 2008a]; 5-(2-methylphenyl)thiophene-2-carboxylic acid [Vedantham 2008a]; 5-(4-methylnaphthalen-1-yl)furan-2-carboxylic acid [Vedantham 2008a]; 5-(2-chlorophenyl)-N-(2-methoxybenzyl)furan-2-carboxamide [Vedantham 2008b]; 5-(2-chlorophenyl)-N-(3-fluorophenyl)furan-2-carboxamide [Vedantham 2008b]; 5-(2-chlorophenyl)-N-hexylfuran-2-carboxamide [Vedantham 2008b]; 5-(2-chlorophenyl)-N-phenethylfuran-2-carboxamide [Vedantham 2008b]; 5-(2-chlorophenyl)-N-phenylfuran-2-carboxamide [Vedantham 2008b]; 5-(4-methylnaphthalen-1-yl)-N-phenethylfuran-2-carboxamide [Vedantham 2008b]; 5-(4-methylnaphthalen-1-yl)-N-phenylfuran-2-carboxamide [Vedantham 2008b]; 5-(biphenyl-4-yl)-N-(2,4-dimethylphenylsulfonyl)furan-2-carboxamide [Vedantham 2008b]; 6-(4-methylnaphthalen-1-yl)-N-phenethylpicolinamide [Vedantham 2008b]; 6-bromo-N-phenethylpicolinamide [Vedantham 2008b]; N-(2-methoxybenzyl)-6-(4-methylnaphthalen-1-yl)picolinamide [Vedantham 2008b]; N-(3-fluorophenyl)-5-o-tolylfuran-2-carboxamide [Vedantham 2008b]; N-(4-methoxyphenyl)-5-(2-(trifluoromethyl)phenyl)furan-2-carboxamide [Vedantham 2008b]; N-(4-methoxyphenyl)-5-(4-methylnaphthalen-1-yl)furan-2-carboxamide [Vedantham 2008b]; N-benzyl-5-(2-ethoxyphenyl)furan-2-carboxamide [Vedantham 2008b]; N-benzyl-5-(4-methylnaphthalen-1-yl)furan-2-carboxamide [Vedantham 2008b]; N-benzyl-6-(4-methylnaphthalen-1-yl)picolinamide [Vedantham 2008b]; N-benzyl-6-bromopicolinamide [Vedantham 2008b]; N-hexyl-5-(4-methylnaphthalen-1-yl)furan-2-carboxamide [Vedantham 2008b]; N-hexyl-6-(4-methylnaphthalen-1-yl)picolinamide [Vedantham 2008b]; 5-(2-chlorophenyl)furan-2-carbohydrazide [Huang 2007]; imidazo[2,1-a]isoquinoline-2-carbohydrazide [Huang 2007]; norleucine phosphonate [Huang 2007]; 2-[([4-[(E)-(5-amino-3-imino-3H-pyrazol-4-yl)diazenyl]phenyl]sulfinyl)oxy]hydrazinecarboximidamide [Evdokimov 2007]; 3-imino-4-[(E)-(4-methoxyphenyl)diazenyl]-3H-pyrazol-5-amine [Evdokimov 2007]; 3-imino-4-[(E)-[2-(trifluoromethyl)phenyl]diazenyl]-3H-pyrazol-5-amine [Evdokimov 2007]
Inhibitors (-) in Escherichia coli: 3-imino-4-[(E)-[3-(trifluoromethyl)phenyl]diazenyl]-3H-pyrazol-5-amine [Evdokimov 2007]; 3-[(E)-(5-amino-3-imino-3H-pyrazol-4-yl)diazenyl]-2-hydroxybenzoic acid [Evdokimov 2007]; 3-[(E)-(5-amino-3-imino-3H-pyrazol-4-yl)diazenyl]benzoic acid [Evdokimov 2007]; 4-[(E)-(3-chloro-2-methylphenyl)diazenyl]-3-imino-3H-pyrazol-5-amine [Evdokimov 2007]; 4-[(E)-(3-fluorophenyl)diazenyl]-3-imino-3H-pyrazol-5-amine [Evdokimov 2007]; 4-[(E)-(4-chlorophenyl)diazenyl]-3-imino-3H-pyrazol-5-amine [Evdokimov 2007]; 4-[(E)-(4-fluorophenyl)diazenyl]-3-imino-3H-pyrazol-5-amine [Evdokimov 2007]; methyl N-[(2S,3R)-3-amino-2-hydroxy-3-(4-methylphenyl)propanoyl]-L-alanylleucinate [Evdokimov 2007]; methyl N-[(2S,3R)-3-amino-2-hydroxy-3-[4-(1-methylethyl)phenyl]propanoyl]-L-alanylleucinate [Evdokimov 2007]; methyl N-[(2S,3R)-3-amino-2-hydroxyheptanoyl]-L-serylleucinate [Evdokimov 2007]; methyl [[(2S)-2-([(2S,3R)-3-amino-2-hydroxy-3-[4-(trifluoromethyl)phenyl]propanoyl]amino)propanoyl]amino]acetate [Evdokimov 2007]; 4-(1-benzyl-1H-1,2,3-triazol-4-yl)benzene-1,2-diol (does only inhibit Fe2+-activated MetAP enzyme, but not Mn2+- or Co2+-activated MetAP enzymes) [Wang 2009]; 4-(1-methyl-1H-imidazol-2-yl)benzene-1,2-diol (does only inhibit Fe2+-activated MetAP enzyme, but not Mn2+- or Co2+-activated MetAP enzymes) [Wang 2009]; 4-(5-fluoropyrimidin-2-yl)benzene-1,2-diol (does only inhibit Fe2+- or Co2+-activated MetAP enzymes, but not Mn2+-activated MetAP enzyme) [Wang 2009]; 4-(5-methoxy-1,3-oxazol-2-yl)benzene-1,2-diol (does only inhibit Fe2+-activated MetAP enzyme, but not Mn2+- or Co2+-activated MetAP enzymes) [Wang 2009]; 4-pyridin-2-ylbenzene-1,2-diol (does only inhibit Fe2+-activated MetAP enzyme, but not Mn2+- or Co2+-activated MetAP enzymes) [Wang 2009]; 4-pyrimidin-2-ylbenzene-1,2-diol (does only inhibit Fe2+-activated MetAP enzyme, but not Mn2+- or Co2+-activated MetAP enzymes) [Wang 2009]; ethyl 5-(3,4-dihydroxyphenyl)-1,3-oxazole-4-carboxylate (does only inhibit Fe2+-activated MetAP enzyme, but not Mn2+- or Co2+-activated MetAP enzymes) [Wang 2009]; N-but-3-en-1-yl-5-(3,4-dihydroxyphenyl)-1,3-oxazole-4-carboxamide (does only inhibit Fe2+-activated MetAP enzyme, but not Mn2+- or Co2+-activated MetAP enzymes) [Wang 2009]; N-but-3-en-1-yl-5-(3,4-dihydroxyphenyl)furan-2-carboxamide [Wang 2009]; N-cyclobutyl-5-(3,4-dihydroxyphenyl)furan-2-carboxamide [Wang 2009]; N-cyclopentyl-5-(3,4-dihydroxyphenyl)-1,3-oxazole-4-carboxamide (does only inhibit Fe2+-activated MetAP enzyme, but not Mn2+- or Co2+-activated MetAP enzymes) [Wang 2009]
Inhibitors (-) in Escherichia coli: N-cyclopentyl-5-(3,4-dihydroxyphenyl)furan-2-carboxamide [Wang 2009]; N-cyclopropyl-5-(3,4-dihydroxyphenyl)furan-2-carboxamide (does only inhibit Fe2+-activated MetAP enzyme, but not Mn2+- or Co2+-activated MetAP enzymes) [Wang 2009]; fumagillin [Larrabee 2008]; 4-(2-methyl-1,3-thiazol-4-yl)benzene-1,2-diol (does only inhibit Fe2+-activated MetAP enzyme, but not Mn2+- or Co2+-activated MetAP enzymes) [Chai 2008, Wang 2008b]; 4-(3-methylthiophen-2-yl)benzene-1,2-diol (does only inhibit Fe2+-activated MetAP enzyme, but not Mn2+- or Co2+-activated MetAP enzymes) [Chai 2008]; N-(pyridin-2-ylmethyl)-N'-1,3-thiazol-2-ylethanediamide [Chai 2008]; N-cyclopentyl-N'-1,3-thiazol-2-ylethanediamide [Chai 2008]; ((2RS,3R)-3-amino-2-hydroxy-5-ethylthio)pentanoyl-((S)-(-)-(1-naphthyl)ethyl)amide (A-311263, the inhibitor has little or no preference for the type of divalent metal ion that occupies the active site of MetAP) [Mitra 2009b]; 3-((2-naphthylmethyl)sulfanyl)-4H-1,2,4-triazole (A-310840, the inhibitor binds to the Co2+-loaded enzyme well but is approximately 23fold less potent for Mn2+-loaded MetAP) [Mitra 2009b]; 4-(1,3-thiazol-2-yl)benzene-1,2-diol (does only inhibit Fe2+-activated MetAP enzyme, but not Mn2+- or Co2+-activated MetAP enzymes) [Wang 2008b]; 4-(2,5-dichlorothiophen-3-yl)benzene-1,2-diol [Wang 2008b, Chai 2010]; 4-(2,5-dimethylthiophen-3-yl)benzene-1,2-diol (specific inhibition of Fe2+-loaded MetAP) [Wang 2008b]; 4-(2-aminothiazol-4-yl)benzene-1,2-diol (specific inhibition of Fe2+-loaded MetAP) [Wang 2008b]; 4-(3-(2-bromoethyl)thiophen-2-yl)benzene-1,2-diol [Wang 2008b]; 4-(3-butylthiophen-2-yl)benzene-1,2-diol [Wang 2008b, Chai 2010]; 4-(3-ethylthiophen-2-yl)benzene-1,2-diol [Wang 2008b, Chai 2010]; 4-(3-methylthiophen-2-yl)benzene-1,2-diol [Wang 2008b, Chai 2010]; 4-(3-propylthiophen-2-yl)benzene-1,2-diol [Wang 2008b, Chai 2010]; 4-(4-bromo-2,5-dimethylthiophen-3-yl)benzene-1,2-diol [Wang 2008b, Chai 2010]; 4-(5-chlorothiophen-2-yl)benzene-1,2-diol [Wang 2008b, Chai 2010]; 4-(5-methylthiophen-2-yl)benzene-1,2-diol [Wang 2008b, Chai 2010]; 4-(thiophen-2-yl)benzene-1,2-diol [Wang 2008b, Chai 2010]; 4-(thiophen-3-yl)benzene-1,2-diol [Wang 2008b, Chai 2010]; 5-(3,4-dihydroxyphenyl)-N-isopropyl-2-methylthiazole-4-carboxamide (specific inhibition of Fe2+-loaded MetAP) [Wang 2008b]; 5-(3,4-dihydroxyphenyl)thiophene-2-carbonitrile [Wang 2008b, Chai 2010]; cyclopropyl 5-(3,4-dihydroxyphenyl)-2-methyl-1,3-thiazole-4-carboxylate [Wang 2008b]
Inhibitors (-) in Escherichia coli: N-cyclopropyl-2-(3,4-dihydroxyphenyl)thiophene-3-carboxamide (specific inhibition of Fe2+-loaded MetAP) [Wang 2008b]; N-cyclopropyl-5-(3,4-dihydroxyphenyl)thiophene-2-carboxamide [Wang 2008b, Chai 2010]; N-(quinolin-8-yl)methanesulfonamide (a trimetalated enzyme, forms a complex with the enzyme, cuases bacterial growth inhibition of strains AS19, D22 and SM101 by targeting MetAP by recruitment of a third auxiliary metal, binding structure, overview) [Chai 2009b]; 2-hydroxy-4-(2-methyl-1,3-thiazol-4-yl)benzamide [Chai 2010]; 3-(2-methyl-1,3-thiazol-4-yl)phenol [Chai 2010]; 4-(1,3-thiazol-2-yl)benzene-1,2-diol [Chai 2010]; 4-(2,5-dimethylthiophen-3-yl)benzene-1,2-diol [Chai 2010]; 4-(2-amino-1,3-thiazol-4-yl)benzene-1,2-diol [Chai 2010]; 4-(2-methyl-1,3-thiazol-4-yl)-2-nitroaniline [Chai 2010]; 4-(2-methyl-1,3-thiazol-4-yl)benzene-1,2-diamine [Chai 2010]; 4-(2-methyl-1,3-thiazol-4-yl)benzene-1,2-diol [Chai 2010]; 4-(2-methyl-1,3-thiazol-4-yl)benzene-1,3-diol [Chai 2010]; 4-(3,4-dimethoxyphenyl)-2-methyl-1,3-thiazole [Chai 2010]; 4-[3-(2-bromoethyl)thiophen-2-yl]benzene-1,2-diol [Chai 2010]; 5-(3,4-dihydroxyphenyl)-2-methyl-N-(propan-2-yl)-1,3-thiazole-4-carboxamide [Chai 2010]; N-(pyridin-2-ylmethyl)-N'-(1,3-thiazol-2-yl)ethanediamide [Chai 2010]; N-cyclopentyl-N'-(1,3-thiazol-2-yl)ethanediamide [Chai 2010]; N-cyclopropyl-2-(3,4-dihydroxyphenyl)thiophene-3-carboxamide [Chai 2010]; N-cyclopropyl-5-(3,4-dihydroxyphenyl)-2-methyl-1,3-thiazole-4-carboxamide [Chai 2010]; N-[4-(2-methyl-1,3-thiazol-4-yl)-2-nitrophenyl]acetamide [Chai 2010]; 1-(1H-benzimidazol-2-yl)thiourea [Altmeyer 2010]; 1-benzyl-2-(1,3-thiazol-4-yl)-1H-benzimidazole [Altmeyer 2010]; 1-benzyl-2-(pyridin-2-yl)-1H-benzimidazole [Altmeyer 2010]; 1-methyl-2-(1,3-thiazol-4-yl)-1H-benzimidazole [Altmeyer 2010]; 2-(1,3-thiazol-2-yl)-1H-imidazo[4,5-b]pyridine [Altmeyer 2010]; 2-(1,3-thiazol-4-yl)-1H-benzimidazol-5-amine [Altmeyer 2010]; 2-(1,3-thiazol-4-yl)-1H-imidazo[4,5-c]pyridine [Altmeyer 2010]; 2-(1H-benzimidazol-2-yl)pyridin-3-ol [Altmeyer 2010]; 2-(pyrazin-2-yl)-1H-benzimidazole [Altmeyer 2010]; 2-(pyridin-2-yl)-1H-benzimidazol-5-amine [Altmeyer 2010]; 2-(pyridin-2-yl)-1H-benzimidazole [Altmeyer 2010]; 2-(pyridin-2-yl)-1H-benzimidazole-5-carbonitrile [Altmeyer 2010]; 2-(pyridin-2-yl)-1H-imidazo[4,5-b]pyrazine [Altmeyer 2010]; 2-(pyridin-2-yl)-1H-imidazo[4,5-b]pyridine [Altmeyer 2010]; 2-(pyridin-2-yl)-1H-imidazo[4,5-c]pyridine [Altmeyer 2010]; 5,6-dimethyl-2-(1,3-thiazol-4-yl)-1H-benzimidazole [Altmeyer 2010]
Inhibitors (-) in Escherichia coli: 5,6-dimethyl-2-(pyridin-2-yl)-1H-benzimidazole [Altmeyer 2010]; 5-chloro-2-(1,3-thiazol-4-yl)-1H-benzimidazole [Altmeyer 2010]; 5-chloro-2-(pyridin-2-yl)-1H-benzimidazole [Altmeyer 2010]; 5-fluoro-2-(1,3-thiazol-4-yl)-1H-benzimidazole [Altmeyer 2010]; 5-fluoro-2-(pyridin-2-yl)-1H-benzimidazole [Altmeyer 2010]; 5-methyl-2-(1,3-thiazol-4-yl)-1H-benzimidazole [Altmeyer 2010]; 5-methyl-2-(pyridin-2-yl)-1H-benzimidazole [Altmeyer 2010]; 5-nitro-2-(1,3-thiazol-4-yl)-1H-benzimidazole [Altmeyer 2010]; 5-nitro-2-(pyridin-2-yl)-1H-benzimidazole [Altmeyer 2010]; 5-tert-butyl-2-(1,3-thiazol-4-yl)-1H-benzimidazole [Altmeyer 2010]; 5-tert-butyl-2-(pyridin-2-yl)-1H-benzimidazole [Altmeyer 2010]; 6-(1H-benzimidazol-2-yl)pyridin-2(1H)-one [Altmeyer 2010]; 8-(pyridin-2-yl)-7H-purine [Altmeyer 2010]; 8-hydroxy quinoline [Altmeyer 2010]; N-(1,3-thiazol-2-yl)-1H-benzimidazol-2-amine [Altmeyer 2010]; N-(1,3-thiazol-2-yl)pyridine-2-carboxamide [Altmeyer 2010]; N-(5-methyl-1,2-oxazol-3-yl)pyridine-2-carboxamide [Altmeyer 2010]; N-(quinolin-8-yl)benzenesulfonamide [Altmeyer 2010]; phenyl[2-(1,3-thiazol-4-yl)-1H-benzimidazol-5-yl]methanone [Altmeyer 2010]; thiabendazole [Altmeyer 2010]; 5-(2-chlorophenyl)-2-furohydrazide [Shapiro 2011]; EGTA [Shapiro 2011]; N-2-[(3,5-difluorophenyl)acetyl]-N-[(3S,7R)-1-methyl-2-oxo-7-phenyl-2,3,4,7-tetrahydro-1H-azepin-3-yl]-L-alaninamide [Rose 2015]
Ki in Escherichia coli: 0.0000287 mM for N-(5-chloroquinolin-8-yl)methanesulfonamide (Co(II)-form of enzyme) [Huang 2006]; 0.0000343 mM for N-quinolin-8-ylmethanesulfonamide (Co(II)-form of enzyme) [Huang 2006]; 0.0287 mM for N-(5-chloroquinolin-8-yl)methanesulfonamide [Huang 2006]; 0.0343 mM for N-(quinolin-8-yl)methanesulfonamide [Huang 2006]; 0.003 mM for ((2RS,3R)-3-amino-2-hydroxy-5-ethylthio)pentanoyl-((S)-(-)-(1-naphthyl)ethyl)amide (Co2+-loaded wild type enzyme, in 25 mM HEPES buffer, pH 7.5, containing 150 mM KCl, at 30°C) [Mitra 2009b]; 0.008 mM for 3-((2-naphthylmethyl)sulfanyl)-4H-1,2,4-triazole (Co2+-loaded wild type enzyme, in 25 mM HEPES buffer, pH 7.5, containing 150 mM KCl, at 30°C) [Mitra 2009b]; 0.02 mM for ((2RS,3R)-3-amino-2-hydroxy-5-ethylthio)pentanoyl-((S)-(-)-(1-naphthyl)ethyl)amide (Mn2+-loaded wild type enzyme, in 25 mM HEPES buffer, pH 7.5, containing 150 mM KCl, at 30°C) [Mitra 2009b]; 0.75 mM for 3-((2-naphthylmethyl)sulfanyl)-4H-1,2,4-triazole (Mn2+-loaded wild type enzyme, in 25 mM HEPES buffer, pH 7.5, containing 150 mM KCl, at 30°C) [Mitra 2009b]
IC50 in Escherichia coli: 0.0001 mM for 3-But-3-enoylamino-pyridine-2-carboxylic acid thiazol-2-ylamide (IC50 for Co-EcMetAP1: 0.0001 mM) [Li 2003]; 0.00021 mM for (5,5-Dimethyl-4,5-dihydro-thiazol-2-yl)-(3-methyl-pyridin-2-yl)-amine (IC50 for Co-EcMetAP1: 0.00021 mM) [Li 2003]; 0.00076 mM for 3-But-3-enoylamino-pyridine-2-carboxylic acid thiazol-2-ylamide (IC50 for Ni-EcMetAP1: 0.00076 mM) [Li 2003]; 0.0013 mM for Pyridine-2-carboxylic acid thiazol-2-ylamide (IC50 for Co-EcMetAP1: 0.0013 mM) [Li 2003]; 0.0123 mM for (3R)-amino-(2S)-hydroxypentanoic acid (IC50: 0.0123 mM for the Co2+-substituted enzyme, 0.0115 mM for the Mn2+-substituted enzyme, 0.0093 mM for the Zn2+-substituted enzyme, 0.0223 for the Ni2+-substituted enzyme) [Li 2003]; 0.0125 mM for 2-[2-(3-Amino-2-hydroxy-heptanoylamino)-propionylamino]-4-methyl-pentanoic acid methyl ester (IC50 for Ni-EcMetAP1: 0.0125 mM) [Li 2003]; 0.0167 mM for 2-[2-(3-Amino-2-hydroxy-heptanoylamino)-propionylamino]-4-methyl-pentanoic acid methyl ester (IC50 for Zn-EcMetAP1: 0.0167 mM) [Li 2003]; 0.0224 mM for 3-But-3-enoylamino-pyridine-2-carboxylic acid thiazol-2-ylamide (IC50 for Zn-EcMetAP1: 0.0224 mM) [Li 2003]; 0.0229 mM for 2-[2-(3-Amino-2-hydroxy-heptanoylamino)-propionylamino]-4-methyl-pentanoic acid methyl ester (IC50 for Co-EcMetAP1: 0.0229 mM) [Li 2003]; 0.0233 mM for 3-But-3-enoylamino-pyridine-2-carboxylic acid thiazol-2-ylamide (IC50 for Mn-EcMetAPa: 0.0233 mM) [Li 2003]; 0.0252 mM for 2-[2-(3-Amino-2-hydroxy-heptanoylamino)-propionylamino]-4-methyl-pentanoic acid methyl ester (IC50 for Mn-EcMetAPa: 0.0252 mM) [Li 2003]; 0.0286 mM for 2-[2-(2-Amino-4-methylsulfanyl-butyrylsulfanyl)-5-methyl-hexanoylamino]-3-hydroxy-propionic acid (IC50 for Co-EcMetAP1: 0.0286 mM) [Li 2003]; 0.0296 mM for 2-[2-(2-amino-4-methylsulfanyl-butyrylsulfanyl)-3-phenyl-propionylamino]-3-hydroxy-propionic acid (IC50 for Co-EcMetAP1: 0.0296 mM) [Li 2003]; 0.0357 mM for 2-[2-(2-Amino-4-methylsulfanyl-butyrylsulfanyl)-5-methyl-hexanoylamino]-3-hydroxy-propionic acid (IC50 for Ni-EcMetAP1: 0.0357 mM) [Li 2003]; 0.0365 mM for 2-[2-(2-amino-4-methylsulfanyl-butyrylsulfanyl)-3-phenyl-propionylamino]-3-hydroxy-propionic acid (IC50 for Zn-EcMetAP1: 0.0365 mM) [Li 2003]; 0.037 mM for 2-[4-(2-Cyano-2-ethoxycarbonyl-1-methyl-vinyl)-phenyl]-1,3-dioxo-2,3-dihydro-1H-isoindole-5-carboxylic acid (IC50 for Co-EcMetAP1: 0.037 mM) [Li 2003]; 0.0441 mM for 2-[2-(2-amino-4-methylsulfanyl-butyrylsulfanyl)-3-phenyl-propionylamino]-3-hydroxy-propionic acid (IC50 for Mn-EcMetAPa: 0.0441 mM) [Li 2003]
IC50 in Escherichia coli: 0.0443 mM for 2-[2-(2-Amino-4-methylsulfanyl-butyrylsulfanyl)-5-methyl-hexanoylamino]-3-hydroxy-propionic acid (IC50 for Mn-EcMetAPa: 0.0443 mM) [Li 2003]; 0.0498 mM for 2-[2-(2-Amino-4-methylsulfanyl-butyrylsulfanyl)-5-methyl-hexanoylamino]-3-hydroxy-propionic acid (IC50 for Zn-EcMetAP1: 0.0498 mM) [Li 2003]; 0.000034 mM for 3-(2,2,2-trifluoroacetylamino)pyridine-2-carboxylic acid thiazol-2-ylamide (IC50: 0.000034 mM) [Luo 2003]; 0.000038 mM for 3-hexanoylaminopyridine-2-carboxylic acid thiazol-2-ylamide (IC50: 0.000038 mM) [Luo 2003]; 0.00004 mM for 3-phenylacetylaminopyridine-2-carboxylic acid thiazol-2-ylamide (IC50: 0.00004 mM) [Luo 2003]; 0.000054 mM for 3-phenylacetyloxypyridine-2-carboxylic acid thiazol-2-ylamide (IC50: 0.000054 mM) [Luo 2003]; 0.000095 mM for 3-(3-fluorobenzoyloxy)pyridine-2-carboxylic acid thiazol-2-ylamide (IC50: 0.000095 mM) [Luo 2003]; 0.00013 mM for 3-(but-3-enoylamino)pyridine-2-carboxylic acid thiazol-2-ylamide (IC50: 0.00013 mM) [Luo 2003]; 0.00015 mM for 3-(3-methylbut-3-enoylamino)pyridine-2-carboxylic acid thiazol-2-ylamide (IC50: 0.00015 mM) [Luo 2003]; 0.00018 mM for 3-tert-butoxycarbonylaminopyridine-2-carboxylic acid thiazol-2-ylamide (IC50: 0.00018 mM) [Luo 2003]; 0.00022 mM for 3-(3-methylbut-2-enoylamino)pyridien-2-carboxylic acid thiazol-2-ylamide (IC50: 0.00022 mM) [Luo 2003]; 0.00024 mM for 3-(4-methylpent-3-enoylamino)pyridine-2-carboxylic acid thiazol-2-ylamide (IC50: 0.00024 mM) [Luo 2003]; 0.00026 mM for 3-propionylaminopyridine-2-carboxylic acid thiazol-2-ylamide (IC50: 0.00026 mM) [Luo 2003]; 0.00028 mM for 3-(2-fluorobenzoylamino)pyridine-2-carboxylic acid thiazol-2-ylamide (IC50: 0.00028 mM) [Luo 2003]; 0.00028 mM for 3-(2-methylbut-2-enoylamino)pyridine-2-carboxylic acid thiazol-2-ylamide (IC50: 0.00028 mM) [Luo 2003]; 0.00033 mM for 3-formylaminopyridine-2-carboxylic acid thiazol-2-ylamide (IC50: 0.00033 mM) [Luo 2003]; 0.00034 mM for 3-(2,2-dimethylpropionylamino)pyridine-2-carboxylic acid thiazol-2-ylamide (IC50: 0.00034 mM) [Luo 2003]; 0.00054 mM for 3-(2,2-dimethylpropionylamino)pyridine-2-carboxylic acid thiazol-2-ylamide (IC50: 0.00054 mM) [Luo 2003]; 0.0006 mM for 3-(3-nitrobenzoyloxy)pyridine-2-carboxylic acid thiazol-2-ylamide (IC50: 0.0006 mM) [Luo 2003]; 0.000671 mM for 3-(5-methylhex-4-enoylamino)pyridine-2-carboxylic acid thiazol-2-ylamide (IC50: 0.000671 mM) [Luo 2003]; 0.00068 mM for 3-(2,2-dimethylpropionyloxy)pyridine-2-carboxylic acid thiazol-2-ylamide (IC50: 0.00068 mM) [Luo 2003]
IC50 in Escherichia coli: 0.00071 mM for 3-(3-fluorobenzoylamino)pyridine-2-carboxylic acid thiazol-2-ylamide (IC50: 0.00071 mM) [Luo 2003]; 0.00083 mM for 3-(2-fluorobenzoyloxy)pyridine-2-carboxylic acid thiazol-2-ylamide (IC50: 0.00083 mM) [Luo 2003]; 0.00087 mM for 3-(cyclohexanecarbonylamino)pyridine-2-carboxylic acid thiazol-2-ylamide (IC50: 0.00087 mM) [Luo 2003]; 0.00089 mM for 3-benzoylaminopyridine-2-carboxylic acid thiazol-2-ylamide (IC50: 0.00089 mM) [Luo 2003]; 0.00102 mM for 3-hexanoyloxypyridine-2-carboxylic acid thiazol-2-ylamide (IC50: 0.00102 mM) [Luo 2003]; 0.0011 mM for 3-(4-fluorobenzoyloxy)pyridine-2-carboxylic acid thiazol-2-ylamide (IC50: 0.0011 mM) [Luo 2003]; 0.00122 mM for 3-benzoyloxypyridine-2-carboxylic acid thiazol-2-ylamide (IC50: 0.00122 mM) [Luo 2003]; 0.0013 mM for 3-(2-iodobenzoyloxy)pyridine-2-carboxylic acid thiazol-2-ylamide (IC50: 0.0013 mM) [Luo 2003]; 0.00136 mM for 3-(4-fluorobenzoylamino)pyridine-2-carboxylic acid thiazol-2-ylamide (IC50: 0.00136 mM) [Luo 2003]; 0.0016 mM for 3-(2-acetyloxybenzoyloxy)pyridine-2-carboxylic acid thiazol-2-ylamide (IC50: 0.0016 mM) [Luo 2003]; 0.0017 mM for 3-(2-methoxybenzoyloxy)pyridine-2-carboxylic acid thiazol-2-ylamide (IC50: 0.0017 mM) [Luo 2003]; 0.0017 mM for 3-(3-methoxy-2-nitrobenzoyloxy)pyridine-2-carboxylic acid thiazol-2-ylamide (IC50: 0.0017 mM) [Luo 2003]; 0.00187 mM for 3-hydroxypyridine-2-carboxylic acid thiazol-2-ylamide (IC50: 0.00187 mM) [Luo 2003]; 0.00192 mM for 3-iso-butoxycarbonylaminopyridine-2-carboxylic acid thiazol-2-ylamide (IC50: 0.00192 mM) [Luo 2003]; 0.0021 mM for 3-(2-nitrobenzoyloxy)pyridine-2-carboxylic acid thiatol-2-ylamide (IC50: 0.0021 mM) [Luo 2003]; 0.0021 mM for 3-[3-(2-methoxyphenyl)acryloyloxy]pyridine-2-carboxylic acid thiazol-2-ylamide (IC50: 0.0021 mM) [Luo 2003]; 0.00239 mM for 3-(cyclohexanecarbonyloxy)pyridine-2-carboxylic acid thiazol-2-ylamide (IC50: 0.00239 mM) [Luo 2003]; 0.0025 mM for 3-(3-bromo-4-fluorobenzoyloxy)pyridine-2-carboxylic acid thiazol-2-ylamide (IC50: 0.0025 mM) [Luo 2003]; 0.0026 mM for 3-(3-methylbut-2-enoyloxy)pyridine-2-carboxylic acid thiazol-2-ylamide (IC50: 0.0026 mM) [Luo 2003]; 0.0044 mM for 3-(2-methylbut-2-enoyloxy)pyridine-2-carboxylic acid thiazol-2-ylamide (IC50: 0.0044 mM) [Luo 2003]; 0.005 mM for Pyridine-2-carboxylic acid thiazol-2-ylamide (IC50: 0.005 mM) [Luo 2003]; 0.0054 mM for 3-propionyloxypyridine-2-carboxylic acid thiazol-2-ylamide (IC50: 0.0054 mM) [Luo 2003]; 0.0082 mM for 3-acetyloxypyridine-2-carboxylic acid thiazol-2-ylamide (IC50: 0.0082 mM) [Luo 2003]

Enzyme: EC 3.4.11.18: methionyl aminopeptidase.

References:
[Li 2003] Li, J.Y.; Chen, L.L.; Cui, Y.M.; Luo, Q.L.; Li, J.; Nan, F.J.; Ye, Q.Z. Specificity for inhibitors of metal-substituted methionine aminopeptidase (2003), Biochem. Biophys. Res. Commun., 307, 172-179.
[Luo 2003] Luo, Q.L.; Li, J.Y.; Liu, Z.Y.; Chen, L.L.; Li, J.; Qian, Z.; Shen, Q.; Li, Y.; Lushington, G.H.; Ye, Q.Z.; Nan, F.J. Discovery and structural modification of inhibitors of methionine aminopeptidases from Escherichia coli and Saccharomyces cerevisiae (2003), J. Med. Chem., 46, 2631-2640.
[Huang 2006] Huang, M.; Xie, S.X.; Ma, Z.Q.; Hanzlik, R.P.; Ye, Q.Z. Metal mediated inhibition of methionine aminopeptidase by quinolinyl sulfonamides (2006), Biochem. Biophys. Res. Commun., 339, 506-513.
[Ye 2004] Ye, Q.Z.; Xie, S.X.; Huang, M.; Huang, W.J.; Lu, J.P.; Ma, Z.Q. Metalloform-selective inhibitors of escherichia coli methionine aminopeptidase and X-ray structure of a Mn(II)-form enzyme complexed with an inhibitor (2004), J. Am. Chem. Soc., 126, 13940-13941.
[Schiffmann 2006] Schiffmann, R.; Neugebauer, A.; Klein, C.D. Metal-mediated inhibition of Escherichia coli methionine aminopeptidase: structure-activity relationships and development of a novel scoring function for metal-ligand interactions (2006), J. Med. Chem., 49, 511-522.
[Xie 2006] Xie, S.X.; Huang, W.J.; Ma, Z.Q.; Huang, M.; Hanzlik, R.P.; Ye, Q.Z. Structural analysis of metalloform-selective inhibition of methionine aminopeptidase (2006), Acta Crystallogr. Sect. D, 62, 425-432.
[Mitra 2006] Mitra, S.; Dygas-Holz, A.M.; Jiracek, J.; Zertova, M.; Zakova, L.; Holz, R.C. A new colorimetric assay for methionyl aminopeptidases: examination of the binding of a new class of pseudopeptide analog inhibitors (2006), Anal. Biochem., 357, 43-49.
[Upadhya 2006] Upadhya, R.; Zhang, H.S.; Weiss, L.M. System for expression of microsporidian methionine amino peptidase type 2 (MetAP2) in the yeast Saccharomyces cerevisiae (2006), Antimicrob. Agents Chemother., 50, 3389-3395.
[Ma 2007] Ma, Z.Q.; Xie, S.X.; Huang, Q.Q.; Nan, F.J.; Hurley, T.D.; Ye, Q.Z. Structural analysis of inhibition of E. coli methionine aminopeptidase: implication of loop adaptability in selective inhibition of bacterial enzymes (2007), BMC Struct. Biol., 7, 84.
[Qiu 2007] Qiu, W.; Xu, J.; Li, J.; Li, J.; Nan, F. Activity-based protein profiling for type I methionine aminopeptidase by using photo-affinity trimodular probes (2007), Chembiochem, 8, 1351-1358.
[Vedantham 2008a] Vedantham, P.; Guerra, J.M.; Schoenen, F.; Huang, M.; Gor, P.J.; Georg, G.I.; Wang, J.L.; Neuenswander, B.; Lushington, G.H.; Mitscher, L.A.; Ye, Q.Z.; Hanson, P.R. Ionic immobilization, diversification, and release: application to the generation of a library of methionine aminopeptidase inhibitors (2008), J. Comb. Chem., 10, 185-194.
[Vedantham 2008b] Vedantham, P.; Zhang, M.; Gor, P.J.; Huang, M.; Georg, G.I.; Lushington, G.H.; Mitscher, L.A.; Ye, Q.Z.; Hanson, P.R. Studies towards the synthesis of methionine aminopeptidase inhibitors: diversification utilizing a ROMP-derived coupling reagent (2008), J. Comb. Chem., 10, 195-203.
[Huang 2007] Huang, M.; Xie, S.X.; Ma, Z.Q.; Huang, Q.Q.; Nan, F.J.; Ye, Q.Z. Inhibition of monometalated methionine aminopeptidase: inhibitor discovery and crystallographic analysis (2007), J. Med. Chem., 50, 5735-5742.
[Evdokimov 2007] Evdokimov, A.G.; Pokross, M.; Walter, R.L.; Mekel, M.; Barnett, B.L.; Amburgey, J.; Seibel, W.L.; Soper, S.J.; Djung, J.F.; Fairweather, N.; Diven, C.; Rastogi, V.; Grinius, L.; Klanke, C.; Siehnel, R.; Twinem, T.; Andrews, R.; Curnow, A. Serendipitous discovery of novel bacterial methionine aminopeptidase inhibitors (2007), Proteins, 66, 538-546.
[Wang 2009] Wang, W.L.; Chai, S.C.; Ye, Q.Z. Synthesis and structure-function analysis of Fe(II)-form-selective antibacterial inhibitors of Escherichia coli methionine aminopeptidase (2009), Bioorg. Med. Chem. Lett., 19, 1080-1083.
[Larrabee 2008] Larrabee, J.A.; Chyun, S.A.; Volwiler, A.S. Magnetic circular dichroism study of a dicobalt(II) methionine aminopeptidase/fumagillin complex and dicobalt II-II and II-III model complexes (2008), Inorg. Chem., 47, 10499-10508.
[Chai 2008] Chai, S.C.; Wang, W.L.; Ye, Q.Z. FE(II) is the native cofactor for Escherichia coli methionine aminopeptidase (2008), J. Biol. Chem., 283, 26879-26885.
[Mitra 2009b] Mitra, S.; Sheppard, G.; Wang, J.; Bennett, B.; Holz, R.C. Analyzing the binding of Co(II)-specific inhibitors to the methionyl aminopeptidases from Escherichia coli and Pyrococcus furiosus (2009), J. Biol. Inorg. Chem., 14, 573-585.
[Wang 2008b] Wang, W.L.; Chai, S.C.; Huang, M.; He, H.Z.; Hurley, T.D.; Ye, Q.Z. Discovery of inhibitors of Escherichia coli methionine aminopeptidase with the Fe(II)-form selectivity and antibacterial activity (2008), J. Med. Chem., 51, 6110-6120.
[Chai 2009b] Chai, S.C.; Ye, Q.Z. Metal-mediated inhibition is a viable approach for inhibiting cellular methionine aminopeptidase (2009), Bioorg. Med. Chem. Lett., 19, 6862-6864.
[Chai 2010] Chai, S.C.; Ye, Q.Z. A cell-based assay that targets methionine aminopeptidase in a physiologically relevant environment (2010), Bioorg. Med. Chem. Lett., 20, 2129-2132.
[Altmeyer 2010] Altmeyer, M.A.; Marschner, A.; Schiffmann, R.; Klein, C.D. Subtype-selectivity of metal-dependent methionine aminopeptidase inhibitors (2010), Bioorg. Med. Chem. Lett., 20, 4038-4044.
[Shapiro 2011] Shapiro, A.B.; Gao, N.; Thresher, J.; Walkup, G.K.; Whiteaker, J. A high-throughput absorbance-based assay for methionine produced by methionine aminopeptidase using S-adenosyl-L-methionine synthetase (2011), J. Biomol. Screen., 16, 494-505.
[Rose 2015] Rose, J.A.; Lahiri, S.D.; McKinney, D.C.; Albert, R.; Morningstar, M.L.; Shapiro, A.B.; Fisher, S.L.; Fleming, P.R. Novel broad-spectrum inhibitors of bacterial methionine aminopeptidase (2015), Bioorg. Med. Chem. Lett., 25, 3301-3306 .